# camphor
Type: natural product

Targets:
TRPA1 [Trpa1] (gating inhibitor, antagonist; pIC50 4.2; mouse; PMID 16829128)
TRPV1 [TRPV1] (activator, non-selective; human)
TRPV3 [Trpv3] (activator, full agonist, non-selective; pEC50 2.0; mouse; PMID 15746429)